Class: protein

Members:
1. cyclin A1: CCNA1 (cyclin A1)
2. cyclin B1: CCNB1 (cyclin B1)

Target family: Cyclins (CCN)